Reaction: Pyruvate + O2 + Arsenate <-> CO2 + H2O2 + Acetyl arsenate (SABIO-RK)

Lactobacillus plantarum: pyruvate oxidase (EC 1.2.3.3), pox5 (P37063). Source: Purification and biochemical characterization of pyruvate oxidase from Lactobacillus plantarum (PMID 6480556).
  Arsenate + O2 + Pyruvate => Acetyl arsenate + H2O2 + CO2; cofactor Mn2+, Thiamine diphosphate, FAD; rate law Michaelis-Menten; pH 5.7, 25 °C; concentration(Mn2+) 0.0002 M, concentration(FAD) 0.0001 M, concentration(Acetyl arsenate) 0.0002 M, Km(Arsenate) 0.00125 M, concentration(Pyruvate) 0.01 M